Igkj1 (MGI:MGI:1316689)
Organism: Mus musculus
Type: Gene Ontology causal activity model

Annotated activities:
- Igkj1 acts causally upstream of or within response to xenobiotic stimulus (occurs in precursor B cell) [direct assay: PMID 16428437]
- Igkj1 acts causally upstream of or within response to lipopolysaccharide (occurs in precursor B cell) [direct assay: PMID 16428437]